Relations between molecules in a Homo sapiens pathway from HumanCyc.
These relations were computed from reaction records, so a cited paper may support only one of the underlying steps.

magnesium(2+) affects PGM2 [PMID 2533352].
PGM1 catalyses a step that precedes the step catalysed by UGP2 [PMID 2533352, 4829444, 5348606, 5427280, 7902568, 8631325 and 1 more].
PGM2 catalyses a step that precedes the step catalysed by UGP2 [PMID 2533352, 4829444, 8631325, 9119383].
D-glucopyranose 6-phosphate is consumed under control of PGM1, PGM2 [PMID 2533352].
UTP(4-) is consumed under control of UGP2 [PMID 5348606, 5427280, 8631325, 9119383].
alpha-D-glucose 1-phosphate(2-) is consumed under control of PGM1, PGM2 [PMID 2533352, 4829444]; UGP2 [PMID 8631325, 9119383].
D-glucopyranose 6-phosphate is used to produce alpha-D-glucose 1-phosphate(2-).
UTP(4-) is used to produce UDP-alpha-D-glucose(2-).
alpha-D-glucose 1-phosphate(2-) is used to produce D-glucopyranose 6-phosphate, UDP-alpha-D-glucose(2-).
Each of PGM1, PGM2 controls production of D-glucopyranose 6-phosphate [PMID 2533352]; alpha-D-glucose 1-phosphate(2-) [PMID 2533352, 4829444].
UGP2 controls production of UDP-alpha-D-glucose(2-) [PMID 8631325].
UTP(4-) reacts with alpha-D-glucose 1-phosphate(2-) [PMID 9119383].

Genes (3): PGM1, PGM2, UGP2
Small molecules (5): D-glucopyranose 6-phosphate; UDP-alpha-D-glucose(2-); UTP(4-); alpha-D-glucose 1-phosphate(2-); magnesium(2+)

Pathway: UDP-alpha-D-glucose biosynthesis I